7 reactions in ModelSEED biochemistry, ordered through shared intermediates.

1. NADP + D-idonate <=> NADPH + H+ + 5-dehydro-L-gluconate
  unnamed reaction, rxn43149; dG'0 6.4 +/- 0.3 kcal/mol (eQuilibrator)
2. NAD + L-gluconate <=> NADH + H+ + 5-dehydro-L-gluconate
  unnamed reaction, rxn40772; dG'0 6.4 +/- 0.3 kcal/mol (eQuilibrator)
3. D-idonate => H2O + 2-Dehydro-3-deoxy-D-galactonate
  unnamed reaction, rxn45416; dG'0 -8.6 +/- 0.3 kcal/mol (eQuilibrator)
4. ATP + 2-Dehydro-3-deoxy-D-galactonate <=> ADP + H+ + 2-Dehydro-3-deoxy-D-galactonate 6-phosphate
  ATP:2-dehydro-3-deoxy-galactonokinase, rxn02429; EC 2.7.1.178, 2.7.1.58; dG'0 -3.6 +/- 1.5 kcal/mol (dGPredictor)
5. 2-Dehydro-3-deoxy-D-galactonate 6-phosphate <=> Pyruvate + Glyceraldehyde3-phosphate
  2-dehydro-3-deoxy-D-galactonate-6-phosphate D-glyceraldehyde-3-phosphate-lyase (pyruvate-forming), rxn00783; EC 4.1.2.21, 4.1.2.55; dG'0 3.3 +/- 0.0 kcal/mol (openTECR)
6. NAD + L-Glucose <=> NADH + H+ + L-glucono-1,5-lactone
  L-glucose 1-dehydrogenase (NAD+), rxn48240; dG'0 -1.1 +/- 0.7 kcal/mol (openTECR)
7. H2O + L-glucono-1,5-lactone <=> H+ + L-gluconate
  L-gluconolactonase, rxn46816; dG'0 -4.3 +/- 0.6 kcal/mol (eQuilibrator)

These steps belong to the MetaCyc pathway L-glucose degradation.
Classes: Sugar Degradation; Carbohydrate Degradation; Degradation/Utilization/Assimilation